Reaction: H+ + NADPH + O2 + Anhydrotetracycline <-> H2O + NADP+ + 12-Dehydrotetracycline (SABIO-RK)
Pathways: Biosynthesis of secondary metabolites; Biosynthesis of type II polyketide products; Metabolic pathways; Tetracycline biosynthesis
KEGG Reaction: R04060